Prl2c2 (MGI:MGI:97618)
Organism: Mus musculus
Type: Gene Ontology causal activity model

Annotated activities:
- Prl2c2 has growth factor activity; occurs in blood vessel endothelial cell [direct assay: PMID 7527157]
- Prl2c2 has hormone activity; occurs in blood vessel endothelial cell [direct assay: PMID 7527157]
- Prl2c2 acts causally upstream of or within positive regulation of cell projection organization [direct assay: PMID 16876275]
- Prl2c2 acts causally upstream of or within negative regulation of myoblast differentiation [direct assay: PMID 2469001]
- Prl2c2 acts causally upstream of or within positive regulation of angiogenesis [direct assay: PMID 7527157]
- Prl2c2 acts causally upstream of or within positive regulation of blood vessel endothelial cell migration [direct assay: PMID 7527157]
- Prl2c2 acts causally upstream of or within regulation of microvillus assembly [direct assay: PMID 16876275]
- Prl2c2 acts causally upstream of or within positive regulation of transcription by RNA polymerase II [direct assay: PMID 2469001]
- Prl2c2 acts causally upstream of or within positive regulation of neuroblast proliferation [direct assay: PMID 16876275]
- Prl2c2 acts causally upstream of or within sprouting angiogenesis [direct assay: PMID 7527157]
- Prl2c2 has protein binding; input Igf2r [physical interaction: PMID 2963825]
Other statements:
- Prl2c2 (located in endoplasmic reticulum (part of neuroblast (sensu Vertebrata))) [direct assay: PMID 16876275]
- Prl2c2 (located in extracellular region) [direct assay: PMID 10803597]